Reaction: aklavinone,NADPH:oxygen oxidoreductase (12-hydroxylating)
KEGG reaction R06683

Equation:
Aklavinone + NADPH + H+ + Oxygen <=> epsilon-Rhodomycinone + NADP+ + H2O

Compounds:
* H2O (C00001, H2O)
* NADPH (C00005, C21H30N7O17P3)
* NADP+ (C00006, C21H29N7O17P3)
* Oxygen (C00007, O2)
* H+ (C00080, H)
* Aklavinone (C12424, C22H20O8)
* epsilon-Rhodomycinone (C12425, C22H20O9)

Substrate-product pairs:
* NADPH / NADP+ (RC00001)
* Aklavinone / epsilon-Rhodomycinone (RC00236)

Pathways:
* Biosynthesis of type II polyketide products (map01057)
* Biosynthesis of secondary metabolites (map01110)

Enzymes:
* aklavinone 12-hydroxylase (EC 1.14.13.180)

Orthologs:
* aklavinone 12-hydroxylase (dnrF, rdmE, K15950)

Cross-references:
* RHEA: 37838
